SynGO synapse annotation of Calm2
Organism: Rattus norvegicus
Type: Gene Ontology causal activity model
Rationale: Immunogold labelling identified Calmodulin in both the pre and postsynaptic compartment. In addition, a further quantitative analysis of immunogold identified a selective accumulation of Calmodulin immunoreactivity underneath the morphologically defined postsynaptic density. As the CALM 1-3 genes are expressed in the hippocampus, these pools of synaptic calmodulin could derive from any or all of the CALM genes.. Experimental description: M&M: "Young Sprague-Dawley rats (postnatal day 5 or 6) were purchased from Charles River Laboratories" antibody: "CaM was labeled with an anti-CaM antibody (Epitomics, CA, USA) and an anti-rabbit antibody coupled to 10-nm gold particles (Electron Microscopy Sciences, PA, USA)." Immunogen Synthetic peptide. This information is proprietary to Abcam and/or its suppliers. However the protein will recognize all calmodulin encoded by 3 non allelic genes that generate identical polypeptides.

Annotated activities:
1. activity of Calm2 [author statement without traceable support, cell-based assay, electron microscopy, immunodetection assay: PMID 22848456]
   occurs in: postsynaptic cytosol (part of Schaffer collateral - CA1 synapse) [PMID 22848456]

Gene products: Calm2